Pathway: glycerol degradation via glycerol kinase pathway
Organism: Shewanella halifaxensis (strain HAW-EB4)

Class: Polyol metabolism

Sub-pathway: sn-glycerol 3-phosphate from glycerol
Step 1 of 1: Glycerol kinase, gene glpK (Shal_0444), UniProt B0TQM6, EC 2.7.1.30
  glycerol + ATP = sn-glycerol 3-phosphate + ADP + H(+) [RHEA:21644]
  Regulation: Inhibited by fructose 1,6-bisphosphate (FBP).
  Evidence for the pathway: by sequence model
